G protein-coupled receptor 34
KEGG ortholog K08383
Symbol: GPR34

Functional classification:
- KEGG Orthology (KO) > Brite Hierarchies > Protein families: signaling and cellular processes > G protein-coupled receptors
- G protein-coupled receptors > Rhodopsin family > Lipid > Lysophosphatidylserine

Genes in model organisms:
- Homo sapiens (human): GPR34
- Mus musculus (house mouse): Gpr34
- Rattus norvegicus (rat): Gpr34
- Danio rerio (zebrafish): gpr34a, gpr34l, gpr34b

References:
- Schoneberg T et al. A novel subgroup of class I G-protein-coupled receptors. Biochim Biophys Acta 1446:57-70 (1999) doi:10.1016/S0167-4781(99)00081-0
